Regulated operon: argCJBD-carAB-argF
Species: Bacillus subtilis 168
Database: DBTBS 4.1

Genes; Synonyms; Direction; Genome position; function, COG ID and conserved groups, where given
argC; +; 1195034..1196071; COG0002E
argJ; argE; +; 1196091..1197311; COG1364E; argJ-BAC argE-BAC
argB; +; 1197326..1198102; COG0548E
argD; +; 1198099..1199256; COG4992E; argD-STA x1585-BAC
carA; cpa; +; 1199327..1200388; COG0505EF
carB; cpa; +; 1200381..1203473; COG0458EF; carB-STR
argF; +; 1203461..1204420; COG0078E
Operon evidence: Genome analysis
Reference: O'Reilly M & Devine KM (1994), O'Reilly M, et al. (1994), Ogura M, et al. (1997)
Comments:
Binding factor
Regulation; Location; Absolute position; Binding seq.(cis-element); Experimental evidence
AbrB; Positive; ND; ND; ND
O'Reilly M, et al. (1994): RG
AhrC; Negative; -61:-44; 1194941..1194958; AATGAATAAAAATATTAA
Czaplewski LG, et al. (1992): GS FT Smith MC, et al. (1986): Mung-bean nuclease mapping
AhrC; Negative; -31:-14; 1194970..1194986; AATTAATTTTTATTCAT
Czaplewski LG, et al. (1992): GS FT Smith MC, et al. (1986): Mung-bean nuclease mapping
AhrC; Negative; +116:+133; 1195117..1195134; ATGCATACTTTATTCATC
Czaplewski LG, et al. (1992): GS FT Smith MC, et al. (1986): Mung-bean nuclease mapping
SigA; Promoter; -44:+17; 1194958..1195018; AATATACGATTGAATTAATTTTTATTCATGTTATAATGTTAAATAATTTCACAAAGACCAA
O'Reilly M, et al. (1994): PE Smith MC, et al. (1986): S1, mung-bean nuclease mapping
Terminator sequence; Absolute position; Position from stop codon; Free energy [kcal/mol]
Downstream of
AAAAACTGCTGAGCCAAACTCAGCAGTTTTTTTGATGGCAA >>>>>>>> <<<<<<<<
argF
